indole-3-acetate biosynthesis V (bacteria and fungi) (MetaCyc pathway; reactions matched in BKMS-react)

- nitrilase (EC 3.5.5.1) [Arabidopsis thaliana NIT1, NIT2, NIT3, NIT4]; Arylacetonitrilase (EC 3.5.5.5); Aliphatic nitrilase (EC 3.5.5.7): 3-Indoleacetonitrile + 2 H2O <=> Indole-3-acetate + Ammonia
   note: natural substrates
   ids: KEGG R03093; MetaCyc RXN-1404; BRENDA BS141121
Gene names in square brackets are Swiss-Prot proteins with that EC number.